Fatty Acids, Omega-6
Rattus norvegicus, Comparative Toxicogenomics Database, MeSH D043371

Effects on cell and tissue processes:
- [Olive Oil affects fatty acid metabolic process] which results in increased abundance of Fatty Acids, Omega-6, in Serum (PMID 33217375)
- [Tetrachlorodibenzodioxin results in increased unsaturated fatty acid metabolic process] which results in increased abundance of Fatty Acids, Omega-6, in Liver (PMID 32387183)
